MNXR146763: NADPH-dependent D-xylose reductase

Reaction: H(+) (MNXM1) + aldehydo-D-xylose (MNXM734573) + NADPH (MNXM738702) = NADP(+) (MNXM5) + xylitol (MNXM737068)
Mass and charge balanced.
Compounds:
- H(+) (MNXM1; mnx:PROTON), H, charge 1, SMILES [H+]
- aldehydo-D-xylose (MNXM734573; chebi:15936), C5H10O5, charge 0, SMILES O=C[C@H](O)[C@@H](O)[C@H](O)CO
- NADPH (MNXM738702; chebi:57783), C21H26N7O17P3, charge -4, SMILES NC(=O)C1=CN([C@@H]2O[C@H](COP(=O)([O-])OP(=O)([O-])OC[C@H]3O[C@@H](N4C=NC5=C4N=CN=C5N)[C@H](OP(=O)([O-])[O-])[C@@H]3O)[C@@H](O)[C@H]2O)C=CC1
- NADP(+) (MNXM5; chebi:58349), C21H25N7O17P3, charge -3, SMILES NC(=O)C1=CC=C[N+]([C@@H]2O[C@H](COP(=O)([O-])OP(=O)([O-])OC[C@H]3O[C@@H](N4C=NC5=C4N=CN=C5N)[C@H](OP(=O)([O-])[O-])[C@@H]3O)[C@@H](O)[C@H]2O)=C1
- xylitol (MNXM737068; chebi:17151), C5H12O5, charge 0, SMILES OC[C@@H](O)[C@H](O)[C@@H](O)CO
EC numbers: 1.1.1; 1.1.1.188 (prostaglandin-F synthase); 1.1.1.19 (glucuronate reductase); 1.1.1.2 (alcohol dehydrogenase (NADP(+))); 1.1.1.21 (aldose reductase); 1.1.1.307 (D-xylose reductase [NAD(P)H]); 1.1.1.431 (D-xylose reductase (NADPH)); 1.1.1.72 (glycerol dehydrogenase (NADP(+)))

The same reaction in each source database:
- MetaCyc RXN-8773: xylitol + NADP+ <= D-xylose + NADPH + H+
- SABIO-RK 1616: NADP+ + Xylitol = H+ + NADPH + D-Xylose
- ModelSEED rxn25136 (NADPH-dependent D-xylose reductase; RXN-8773.c): NADP + Xylitol = NADPH + H+ + D-Xylose
- VMH HMR_4592: h + Nicotinamide adenine dinucleotide phosphate - reduced + aldehydo-D-xylose => Nicotinamide adenine dinucleotide phosphate + xylitol
- VMH XYLOR: Nicotinamide adenine dinucleotide phosphate + xylitol => Nicotinamide adenine dinucleotide phosphate - reduced + h + aldehydo-D-xylose
